MNXR147981: L-Alanine:tRNA(Ala) ligase (AMP-forming)

Reaction: L-alanine + ATP + a tRNAAla = diphosphate + AMP + L-Alanyl-tRNA
Not balanced or not checked.
Compounds:
- L-alanine (MNXM1105732; chebi:57972), C3H7NO2, charge 0, SMILES C[C@H]([NH3+])C(=O)[O-]
- ATP (MNXM3; chebi:30616), C10H12N5O13P3, charge -4, SMILES NC1=NC=NC2=C1N=CN2[C@@H]1O[C@H](COP(=O)([O-])OP(=O)([O-])OP(=O)([O-])[O-])[C@@H](O)[C@H]1O
- a tRNAAla (MNXM89576; metacycM:ALA-tRNAs), C28H34N11O21P3*, charge -3, SMILES [*]OP(=O)([O-])OC[C@H]1O[C@@H](N2C=CC(N)=NC2=O)[C@H](O)[C@@H]1OP(=O)([O-])OC[C@H]1O[C@@H](N2C=CC(N)=NC2=O)[C@H](O)[C@@H]1OP(=O)([O-])OC[C@H]1O[C@@H](N2C=NC3=C(N)N=CN=C32)[C@H](O)[C@@H]1O
- diphosphate (MNXM11; chebi:33019), HO7P2, charge -3, SMILES [H]OP(=O)([O-])OP(=O)([O-])[O-]
- AMP (MNXM728294; chebi:456215), C10H12N5O7P, charge -2, SMILES NC1=NC=NC2=C1N=CN2[C@@H]1O[C@H](COP(=O)([O-])[O-])[C@@H](O)[C@H]1O
- L-Alanyl-tRNA (MNXM741305; seedM:cpd11770)
EC numbers: 6.1.1.7 (alanine--tRNA ligase)

The same reaction in each source database:
- ModelSEED rxn06300 (L-Alanine:tRNA(Ala) ligase (AMP-forming); Alanyl-tRNA synthetase; R03038; alanine---tRNA ligase; alanine--trna ligase): ATP + L-Alanine + tRNA(Ala) = PPi + AMP + H+ + L-Alanyl-tRNA
- ModelSEED rxn34556 (alanine---tRNA ligase; Alanyl-tRNA synthetase; L-Alanine:tRNA(Ala) ligase (AMP-forming); R_ALATL; alanine--trna ligase): ATP + L-Alanine + tRNA(Ala) = PPi + AMP + H+ + L-Alanyl-tRNA
